EC 1.14.14.46: pimeloyl-[acyl-carrier protein] synthase (BRENDA)
MetaCyc pathways: 8-amino-7-oxononanoate biosynthesis II

Protein:
- Bacillus subtilis, Bacillus subtilis 168 [Stok 2000, Cryle 2010, Lawson 2004, Cryle 2004, Roh 2009, Cryle 2003]
- bioI (P53554); Bacillus subtilis [Cryle 2008]

Reaction and mechanism:
- a (7R,8R)-7,8-dihydroxy-long-chain-acyl-[acyl-carrier protein] + reduced flavodoxin + O2 = a 7-oxoheptanoyl-[acyl-carrier protein] + an n-alkanal + oxidized flavodoxin + 2 H2O (1c); Bacillus subtilis [Stok 2000]
- a (7S)-7-hydroxy-long-chain-acyl-[acyl-carrier protein] + reduced flavodoxin + O2 = a (7R,8R)-7,8-dihydroxy-long-chain-acyl-[acyl-carrier protein] + oxidized flavodoxin + H2O (1b); Bacillus subtilis [Stok 2000]
- a 7-oxoheptanoyl-[acyl-carrier protein] + oxidized flavodoxin + H2O = a pimeloyl-[acyl-carrier protein] + reduced flavodoxin + H+ (1d); Bacillus subtilis [Stok 2000]
- a long-chain acyl-[acyl-carrier protein] + 2 reduced flavodoxin + 3 O2 = pimeloyl-[acyl-carrier protein] + an n-alkanal + 2 oxidized flavodoxin + 3 H2O (overall reaction); Bacillus subtilis [Stok 2000]
- a long-chain acyl-[acyl-carrier protein] + reduced flavodoxin + O2 = a (7S)-7-hydroxy-long-chain-acyl-[acyl-carrier protein] + oxidized flavodoxin + H2O (1a); Bacillus subtilis [Stok 2000]

Natural substrates and products:
- a long-chain acyl-[acyl-carrier protein] + reduced flavodoxin + O2 <=> pimeloyl-[acyl-carrier protein] + an n-alkanal + oxidized flavodoxin + H2O; Bacillus subtilis [Stok 2000]

Substrates and products:
- CYP107H1 also shows the ortho-specific hydroxylation activity to daidzein, when coupled to the putidaredoxin reductase (camA) and putidaredoxin (camB) from Pseudomonas putida as the redox partners in the presence of NADH and O2 yielding 7,3,4_-trihydroxyisoflavone; Bacillus subtilis, Bacillus subtilis 168 [Roh 2009]
- (7R,8R)-7,8-dihydroxytetradecanoyl-[acyl carrier protein] + reduced flavodoxin + O2 -> pimeloyl-[acyl-carrier protein] + ? (best substrate); Bacillus subtilis [Cryle 2004]
- (7R,8S)-7,8-dihydroxytetradecanoyl-[acyl carrier protein] + reduced flavodoxin + O2 -> pimeloyl-[acyl-carrier protein] + ?; Bacillus subtilis [Cryle 2004]
- 7-hydroxytetradecanoyl-[acyl carrier protein] + reduced flavodoxin + O2 -> pimeloyl-[acyl-carrier protein] + ?; Bacillus subtilis [Cryle 2004]
- 7-oxotetradecanoyl-[acyl carrier protein] + reduced flavodoxin + O2 -> pimeloyl-[acyl-carrier protein] + ?; Bacillus subtilis [Cryle 2004]
- hexadec-(9Z)-enoyl-[acyl-carrier protein] + reduced flavodoxin + O2 <=> ?; Bacillus subtilis [Cryle 2010, Cryle 2008]
- hexadecanoyl-[acyl-carrier protein] + reduced flavodoxin + O2 <=> 11-hydroxyhexadecanoyl-[acyl-carrier protein] + 12-hydroxyhexadecanoyl-[acyl-carrier protein] + 13-hydroxytetradecanoyl-[acyl-carrier protein] + 14-hydroxytetradecanoyl-[acyl-carrier protein] + 15-hydroxytetradecanoyl-[acyl-carrier protein] + oxidized flavodoxin + H2O (product: the enzyme produces mainly the 11- to 15-hydroxy C16 fatty acids); Bacillus subtilis [Cryle 2003]
- myristoyl-[acyl-carrier protein] + reduced flavodoxin + O2 <=> ?; Bacillus subtilis [Stok 2000]
- octadec-(9Z)-enoyl-[acyl-carrier protein] + reduced flavodoxin + O2 <=> ?; Bacillus subtilis [Cryle 2010, Cryle 2008]
- oleoyl-[acyl-carrier protein] + reduced flavodoxin + O2 <=> ?; Bacillus subtilis [Stok 2000]
- palmitoleoyl-[acyl-carrier protein] + reduced flavodoxin + O2 <=> ?; Bacillus subtilis [Stok 2000]
- palmitoyl-[acyl-carrier protein] + reduced flavodoxin + O2 <=> ?; Bacillus subtilis [Stok 2000]
- tetradecanoyl-[acyl-carrier protein] + reduced flavodoxin + O2 <=> 11-hydroxytetradecanoyl-[acyl-carrier protein] + 12-hydroxytetradecanoyl-[acyl-carrier protein] + 14-hydroxytetradecanoyl-[acyl-carrier protein] + oxidized flavodoxin + H2O (product: the enzyme produces mainly the 11-, 12-, and 13-hydroxy C14 fatty acids); Bacillus subtilis [Cryle 2003]
- tetradecanoyl-[acyl-carrier protein] + reduced flavodoxin + O2 <=> ?; Bacillus subtilis [Cryle 2010, Cryle 2008]
- tetradecanoyl-[acyl-carrier protein] + reduced flavodoxin + O2 <=> pimeloyl-[acyl carrier protein] + ?; Bacillus subtilis [Cryle 2004]

Inhibitors (-):
- 4-bromo-1H-imidazole; Bacillus subtilis [Lawson 2004]
- 4-phenylimidazole; Bacillus subtilis [Lawson 2004]
- econazole; Bacillus subtilis [Lawson 2004]
- imidazole; Bacillus subtilis [Lawson 2004]
- ketoconazole; Bacillus subtilis [Lawson 2004]
- miconazole; Bacillus subtilis [Lawson 2004]
- omega-imidazolyl decanoic acid; Bacillus subtilis [Lawson 2004]
- omega-imidazolyl lauric acid; Bacillus subtilis [Lawson 2004]
- omega-imidazolyl undecanoic acid; Bacillus subtilis [Lawson 2004]

Function:
- metabolism (the biosynthetic function of the enzyme is the formation of pimelic acid, a biotin precursor, via a multiple-step oxidative cleavage of long-chain fatty acids); Bacillus subtilis [Cryle 2010]
- metabolism (the enzyme is involved in biotin biosynthesis); Bacillus subtilis [Stok 2000]
- metabolism (the enzyme is is involved in biotin biosynthesis); Bacillus subtilis [Cryle 2004]
- metabolism (the enzyme plays a putative role in the synthesis of biotin precursor); Bacillus subtilis [Lawson 2004]

Subunits:
- x * 44705, estimated from amino acid sequence; Bacillus subtilis [Lawson 2004]
- x * 45000, SDS-PAGE; Bacillus subtilis [Stok 2000, Roh 2009]
- x * 45348, electrospray ionization mass spectrometry; Bacillus subtilis [Stok 2000]

Molecular weight:
- 44705 Da (x * 44705, estimated from amino acid sequence); Bacillus subtilis [Lawson 2004]
- 45000 Da (x * 45000, SDS-PAGE); Bacillus subtilis [Stok 2000, Roh 2009]
- 45348 Da (x * 45348, electrospray ionization mass spectrometry); Bacillus subtilis [Stok 2000]

pI:
- 6.9 (calculated from amino acid sequence); Bacillus subtilis [Stok 2000]

Crystal structure:
- hanging drop vapor diffusion method, using 0.1 M Na HEPES (pH 6.5), 0.15 M Li2SO4, 0.25 M NaCl, 19% (w/v) PEG 4000, and 0.2% (w/v) n-heptyl beta-D-thioglucopyranoside; Bacillus subtilis [Cryle 2008]

Cloning:
- expressed in Escherichia coli; Bacillus subtilis [Cryle 2010, Cryle 2004]
- expressed in Escherichia coli BL21(DE3) cells; Bacillus subtilis [Cryle 2008]
- expressed in Escherichia coli DH5alpha cells; Bacillus subtilis [Stok 2000]
- expressed in Escherichia coli Origami (DE3) cells; Bacillus subtilis [Lawson 2004]

Purification:
- DEAE Sephacel column chromatography, hydroxyapatite column chromatography, Q-Sepharose column chromatography, and Sephacryl S-200 gel filtration; Bacillus subtilis [Lawson 2004]
- Ni-NTA affinity column chromatography; Bacillus subtilis [Roh 2009]
- Q-Sepharose column chromatography, DEAE-Sepharose column chromatography, hydroxyapatite column chromatography, and Sephacryl S-300 gel filtration; Bacillus subtilis [Stok 2000]

Names used:
- CYP107H1; Bacillus subtilis [Stok 2000, Cryle 2010, Lawson 2004, Cryle 2004, Roh 2009, Cryle 2003, Cryle 2008]
- cytochrome P450BioI; Bacillus subtilis [Cryle 2004]
- fatty acid hydroxylase; Bacillus subtilis [Roh 2009]
- P450 BioI; Bacillus subtilis [Lawson 2004]
- P450BioI; Bacillus subtilis [Stok 2000, Cryle 2010, Cryle 2004, Cryle 2003, Cryle 2008]

References:
[Stok 2000] Stok, J.E.; De Voss, J. Expression, purification, and characterization of BioI: a carbon-carbon bond cleaving cytochrome P450 involved in biotin biosynthesis in Bacillus subtilis (2000), Arch. Biochem. Biophys., 384, 351-360.
[Cryle 2010] Cryle, M.J. Selectivity in a barren landscape: the P450BioI-ACP complex (2010), Biochem. Soc. Trans., 38, 934-939.
[Lawson 2004] Lawson, R.J.; Leys, D.; Sutcliffe, M.J.; Kemp, C.A.; Cheesman, M.R.; Smith, S.J.; Clarkson, J.; Smith, W.E.; Haq, I.; Perkins, J.B.; Munro, A.W. Thermodynamic and biophysical characterization of cytochrome P450 BioI from Bacillus subtilis (2004), Biochemistry, 43, 12410-12426.
[Cryle 2004] Cryle, M.J.; De Voss, J.J. Carbon-carbon bond cleavage by cytochrome p450BioI (CYP107H1) (2004), Chem. Commun. (Camb. ), 10, 86-87.
[Roh 2009] Roh, C.; Choi, K.; Pandey, B.; Kim, B. Hydroxylation of daidzein by CYP107H1 from Bacillus subtilis 168 (2009), J. Mol. Catal. B, 59, 248-253.
[Cryle 2003] Cryle, M.J.; Matovic, N.J.; De Voss, J.J. Products of cytochrome P450BioI (CYP107H1)-catalyzed oxidation of fatty acids (2003), Org. Lett., 5, 3341-3344.
[Cryle 2008] Cryle, M.J.; Schlichting, I. Structural insights from a P450 Carrier Protein complex reveal how specificity is achieved in the P450BioI ACP complex (2008), Proc. Natl. Acad. Sci. USA, 105, 15696-15701.